Reaction: NAD+ + Coenzyme A + 2-Methylpropanal <-> NADH + H+ + 2-Methylpropanal-CoA (SABIO-RK)

Burkholderia xenovorans LB400: acetaldehyde dehydrogenase (acetylating) (EC 1.2.1.10), bphI (P51015), bphJ (Q79AF6), bphI (P51015). Source: Characterization of an aldolase-dehydrogenase complex that exhibits substrate channeling in the polychlorinated biphenyls degradation pathway (PMID 19476337).
  - Coenzyme A + 2-Methylpropanal + NAD+ => NADH + 2-Methylpropanal-CoA + H+; rate law Michaelis-Menten; recombinant; pH 8, 25 °C; concentration(NAD+) 0.0004 M, concentration(Coenzyme A) 0.0001 M, kcat 11.2 ± 0.3 s^-1, kcat/Km(2-Methylpropanal) 1400 ± 1 M s^-1, concentration(2-Methylpropanal) 0.00077 to 0.077 M, Km(2-Methylpropanal) 0.0077 ± 0.0005 M